RHEA:62876: methyl 2-[(3S)-9,10-dihydroxy-7-methoxy-1-oxo-1H,3H,4H-naphtho[2,3-c]pyran-3-yl]acetate + AH2 = semiviriditoxin + A

Left side:
- methyl 2-[(3S)-9,10-dihydroxy-7-methoxy-1-oxo-1H,3H,4H-naphtho[2,3-c]pyran-3-yl]acetate: CHEBI:146012; formula C17H14O7, charge 0; SMILES COC(=O)Cc1cc2cc3cc(OC)cc(O)c3c(O)c2c(=O)o1
- AH2 [hydrogen donor]: CHEBI:17499; formula H2R, charge 0; SMILES [H]*[H]
Right side:
- semiviriditoxin: CHEBI:146008; formula C17H16O7, charge 0; SMILES COC(=O)C[C@@H]1Cc2cc3cc(OC)cc(O)c3c(O)c2C(=O)O1
- A [hydrogen acceptor]: CHEBI:13193; formula R, charge 0; SMILES *
Reaction SMILES (left to right): COC(=O)C/C1=C/C2=C(C(=O)O1)/C(O)=C1/C(O)=CC(OC)=C/C1=C\2.[H]*[H]>>COC(=O)C[C@@H]1CC2=C(C(=O)O1)\C(O)=C1\C(O)=CC(OC)=C\C1=C\2.*
Status: approved, chemically balanced.

Enzymes curated in Swiss-Prot (1 proteins, 1 organisms):
- Paecilomyces variotii (Byssochlamys spectabilis): VdtF, Short-chain dehydrogenase/reductase VdtF (A0A443HJZ3; physiological direction left-to-right; experimental; PMID:31045362)

Literature: PMID:31045362
